ATP13A3-DT (Homo sapiens): relations recorded in Comparative Toxicogenomics Database

ATP13A3-DT is affected by methylisothiazolinone [PMID 31629900].